One subsystem of iECIAI1_1343, a genome-scale metabolic model of Escherichia coli IAI1: 1 reaction and 1 gene.
The model file names no subsystems; reactions are grouped by the subsystem or pathway that their identifiers have in BiGG, VMH, KEGG or MetaCyc, so a group may be only a fragment of its pathway.

reaction | equation | compartment | EC | gene rule | PMID
Glutathione peridoxase | 2 Reduced glutathione + Hydrogen peroxide → Oxidized glutathione + 2 H2O | cytosol | 1.11.1.9 | btuE | -

Subsystem: Glutathione metabolism